Pathway figure: Proposed model for the interaction between Shh and IGF signaling
Paper: The Emerging Role of Insulin and Insulin-Like Growth Factor Signaling in Cancer Stem Cells. Roberta Malaguarnera, et al. Front Endocrinol (Lausanne). 2014;5:10. PMC3912738, F5
Candidate Homo sapiens genes, from OCR of the figure and alias matching: SHH, IRS1, SMO, STK36, GSK3B, MTOR, BMI1
Candidate Mus musculus genes, from OCR of the figure and alias matching: Shh, Smo, Stk36, Gsk3b, Mtor, di, Bmi1

Caption: Proposed model for the interaction between Shh and IGF signaling. Shh binds to patched family receptors (PTCH) to releases smoothened (SMO) signal transducer from Patched-dependent suppression. Activated SMO, in turn, induces SKT36 serine/threonine kinase to stabilize GLI family members for nuclear translocation. Shh signaling activates GLI dependent transcription of target genes including N-myc, D-cyclins, BMI1, GLI1, Bcl-2, and IRS-1, all of which have been implicated in cell cycle progression, proliferation, and stemness. IRS-1, in turn, mediates IGF-IR/PI3K signaling activation, which inhibits GSK3β-mediated phosphorylation and consequent increased degradation of N-myc and D-cyclins. However, Shh may also activate IGF-IR/PI3K pathway via unknown intermediary molecules.
